Flii: innate immunity interactions
Curated in InnateDB. Organism: Mus musculus.

- Flii physically associates with Casp1 (physical association). anti tag coimmunoprecipitation, epithelial cell, kidney cell line, PMID 23942110
- Flii physically associates with Lrrfip2 (physical association). anti tag coimmunoprecipitation, epithelial cell, kidney cell line, PMID 23942110
- Nlrp3, Pycard and Casp1 physically associate with Flii (physical association). anti bait coimmunoprecipitation, peritoneal macrophage, peritoneum, PMID 23942110